Pathway: 7,8-dihydroneopterin triphosphate biosynthesis
Organism: Pseudoalteromonas translucida (strain TAC 125)

Class: Cofactor biosynthesis

Sub-pathway: 7,8-dihydroneopterin triphosphate from GTP
Step 1 of 1: GTP cyclohydrolase 1, gene folE (PSHAa0073), UniProt Q3IF89, EC 3.5.4.16
  GTP + H2O = 7,8-dihydroneopterin 3'-triphosphate + formate + H(+) [RHEA:17473]
  Evidence for the pathway: by sequence model
Step 1 of 1: GTP cyclohydrolase FolE2, gene folE2 (PSHAa0549), UniProt Q3ILJ5, EC 3.5.4.16
  GTP + H2O = 7,8-dihydroneopterin 3'-triphosphate + formate + H(+) [RHEA:17473]
  Function: Converts GTP to 7,8-dihydroneopterin triphosphate.
  Evidence for the pathway: by sequence model
